Pyridoxine 5'-phosphate biosynthesis in Coxiella burnetii (strain RSA 331 / Henzerling II)

Class: Cofactor biosynthesis

Sub-pathway: pyridoxine 5'-phosphate from D-erythrose 4-phosphate
Step 2 of 5: Erythronate-4-phosphate dehydrogenase, gene pdxB (COXBURSA331_A2011), UniProt A9NAQ7, EC 1.1.1.290
  4-phospho-D-erythronate + NAD(+) = (R)-3-hydroxy-2-oxo-4-phosphooxybutanoate + NADH + H(+) [RHEA:18829]
  Location: Cytoplasm
  Evidence for the pathway: by sequence model
Step 3 of 5: Phosphoserine aminotransferase, gene serC (COXBURSA331_A0639), UniProt A9NC17, EC 2.6.1.52
  O-phospho-L-serine + 2-oxoglutarate = 3-phosphooxypyruvate + L-glutamate [RHEA:14329]
  4-(phosphooxy)-L-threonine + 2-oxoglutarate = (R)-3-hydroxy-2-oxo-4-phosphooxybutanoate + L-glutamate [RHEA:16573]
  Cofactors: pyridoxal 5'-phosphate
  Location: Cytoplasm
  Function: Catalyzes the reversible conversion of 3-phosphohydroxypyruvate to phosphoserine and of 3-hydroxy-2-oxo-4-phosphonooxybutanoate to phosphohydroxythreonine.
  Evidence for the pathway: by sequence model
Step 5 of 5: Pyridoxine 5'-phosphate synthase, gene pdxJ (COXBURSA331_A1678), UniProt A9N936, EC 2.6.99.2
  3-amino-2-oxopropyl phosphate + 1-deoxy-D-xylulose 5-phosphate = pyridoxine 5'-phosphate + phosphate + 2 H2O + H(+) [RHEA:15265]
  Location: Cytoplasm
  Evidence for the pathway: by sequence model
